Pathway figure: Hypothetical biosynthetic pathway of coumermycin A1
Paper: Identification of the Coumermycin A1 Biosynthetic Gene Cluster of Streptomyces rishiriensis DSM 40489. Zhao-Xin Wang, et al. Antimicrob Agents Chemother. 2000 Nov;44(11):3040-3048. PMC101600, F3

Caption: Hypothetical biosynthetic pathway of coumermycin A1. CoA, coenzyme A.
